Reaction: pyruvate (MNXM23) [side 1] + salicin-6-phosphate (MNXM3356) [side 1] = salicin (MNXM2561) [side 2] + phosphoenolpyruvate (MNXM73) [side 1]
Mass and charge balanced. Transport between compartments.

The same reaction in each source database:
- BiGG: Pyruvate [cytosol] + Salicin 6-phosphate [cytosol] = Phosphoenolpyruvate [cytosol] + Salicin C13H18O7 [extracellular]
- BiGG: Pyruvate [cytosol] + Salicin 6-phosphate [cytosol] = Phosphoenolpyruvate [cytosol] + Salicin C13H18O7 [periplasm]
- ModelSEED: Phosphoenolpyruvate [inside] + Salicin [outside] = Pyruvate [inside] + Salicin-6P [inside]
- VMH: Phosphoenolpyruvate [cytosol] + Salicin [extracellular] => Pyruvate [cytosol] + Salicin 6-phosphate [cytosol]
- VMH: Phosphoenolpyruvate [cytosol] + Salicin [periplasm] => Pyruvate [cytosol] + Salicin 6-phosphate [cytosol]

Names: Salicin transport via PEP:Pyr PTS; Salicin transport via PEPPyr periplasm; salicin transport via PEP:Pyr PTS; SALCpts; TRANS-RXN-153A.cp

Source identifiers: BiGG SALCpts, BiGG SALCptspp, ModelSEED rxn05647, ModelSEED rxn29062, VMH SALCpts, VMH SALCptspp
MetaNetX MNXR104266
